Axl: innate immunity interactions
Curated in InnateDB. Organism: Mus musculus.

- Axl interacts with Pik3r2 (physical association). coimmunoprecipitation, fibroblast, embryonic fibroblast cell line, PMID 9234702; pull down, fibroblast, embryonic fibroblast cell line, PMID 9234702
- Complex of 3 interactors (physical association). coimmunoprecipitation, fibroblast, connective tissue, PMID 16308569
- Ifnar1 interacts with Axl (physical association). coimmunoprecipitation, PMID 18083102; anti bait coimmunoprecipitation, Bone marrow-derived dendritic cells, PMID 18083102
- Il15ra interacts with Axl (physical association). solid phase assay, PMID 16308569; coimmunoprecipitation, fibroblast, kidney cell line, PMID 16308569